The Putative Vectorial Glycosyl Polymerization (VGP) Family (TC 4.D.1)
============================================================

Transporter Classification Database family. Class 4: Group Translocators; subclass 4.D: Polysaccharide Synthase/Exporters. Superfamily: Glycosyl Transferase/Transporter (GTT) Superfamily. 30 transport systems.

4.D.1.1.1  Lipopolysaccharide glycosyl transferase, WbbF
Example: WbbF of Salmonella enterica serovar Borreza plasmid pWQ799 (Q52257) [Bacteria]
Substrates: lipopolysaccharide
Protein: Q52257 - WbbF - Salmonella borreze - 6 TMS - Cell membrane / Multi-pass membrane protein
PMIDs: 9004408, 7545154, 8910488
Pfam: PF00535

4.D.1.1.2  IcaA of 412 aas and 4 (1 at the N-terminus + 3 at the C-terminus) TMSs.
Example: IcaA of Staphylococcus epidermidis (Q54066) [Bacteria]
Substrates: glycosyl group
Protein: icaA (Q54066) - Poly-beta-1,6-N-acetyl-D-glucosamine synthase - Staphylococcus epidermidis (strain ATCC 35984 / DSM 28319 / BCRC 17069 / CCUG 31568 / BM 3577 / RP62A) - 4 TMS - Cell membrane / Multi-pass membrane protein
PMIDs: 8809760, 15774886, 9660830
Pfam: PF00535

4.D.1.1.3  PgaC or YcdQ of 441 aas with a 5 (2 (N-terminal) + 3 (C-terminal)) TMS topology. TC Blast retrieves 4.D.3.1.5 and 4.D.2.1.9 with scores of e-13 and e-8, respectively, for the hydrophilic catalytic domains, demonstrating homology. This enzyme is an N-acetylglucosaminyltransferase that catalyzes the polymerization of UDP-N-acetylglucosamine to produce the linear homopolymer, poly-beta-1,6-N-acetyl-D-glucosamine (PGA), a biofilm adhesin polysaccharide (Cerca and Jefferson 2008). May function with PgaD, a 137 aa, 2 TMS protein (P69432). The polysaccharide is partially deacetylated by PgaB (P75906) in preparation for export across the outer membrane by PgaA (TC# 1.B.55.1.1).
Example: PgaC of E. coli (P75905) [Bacteria]
Substrates: UDP-N-acetyl-alpha-D-glucosamine, N-acetyl-beta-D-glucosamine
Protein: pgaC (P75905) - Poly-beta-1,6-N-acetyl-D-glucosamine synthase - Escherichia coli (strain K12) - 5 TMS - Cell inner membrane / Multi-pass membrane protein
PMIDs: 8905232, 9278503, 16738553, 15090514, 15919996, 18359807
Pfam: PF00535

4.D.1.1.4  Hyaluronate synthase, HasA
Example: HasA of Streptococcus pyogenes (P0C0H0) [Bacteria]
Substrates: hyaluronate
Protein: hasA (P0C0H0) - Hyaluronan synthase - Streptococcus pyogenes - 4 TMS - Cell membrane / Multi-pass membrane protein
PMIDs: 8276791
Pfam: PF00535

4.D.1.1.5  The hyaluronan (hyaluronate) synthase/exporter, HAS
Example: HAS of Streptococcus dysgalactiae subsp. equisimilis (O50201) [Bacteria]
Substrates: hyaluronate
Protein: O50201 - Hyaluronan synthase - Streptococcus dysgalactiae subsp. equisimilis - 5 TMS
PMIDs: 9405467
Pfam: PF00535

4.D.1.1.6  Uncharacterized protein of 354 aas and 4 TMSs.
Example: UP of Beggiatoa sp [Proteobacteria]
Protein: A7BVJ0 - Uncharacterized protein - Beggiatoa sp. PS - 4 TMS

4.D.1.1.7  Alginate synthesis-related protein of 882 aas and 5 TMSs
Example: Alginate synthesis-related protein of Aquifex aeolicus [Aquificae]
Substrates: alginic acid
Protein: O67594 - Alginate synthesis-related protein - Aquifex aeolicus (strain VF5) - 6 TMS

4.D.1.1.8  Synthase of type 3 pneumoclccal capsular polysaccharide of 417 aas and 4 TMSs, Cap3B.
Example: Cap3B of Streptococcus pneumoniae [Firmicutes]
Substrates: glycosyl group
Protein: P72520 - Synthase of the type 3 pneumococcal capsular polysaccharide - Streptococcus pneumoniae - 4 TMS

4.D.1.1.9  Glycosyl transferase involved in alginate biosynthesis of 494 aas and ~ 5 TMSs, Alg8 (Fata Moradali et al. 2015).
Example: Alg8 of Pseudomonas aeruginosa [Proteobacteria]
Substrates: alginic acid
Protein: alg8 (Q52463) - Mannuronan synthase - Pseudomonas aeruginosa (strain ATCC 15692 / DSM 22644 / CIP 104116 / JCM 14847 / LMG 12228 / 1C / PRS 101 / PAO1) - 7 TMS - Cell membrane / Multi-pass membrane protein

4.D.1.1.10  The hyaluronan (hyaluronate) synthase1/exporter, HAS1 of 578 aas and 6 or 7 TMSs in a 1 or 2 TMS(s) (N-terminal) + 5 TMSs (C-terminal) arrangement. Hyaluronan is an acidic heteropolysaccharide comprising alternating N-acetylglucosamine and glucuronate residues that is ubiquitously expressed in the vertebrate extracellular matrix. The high-molecular-mass polymer modulates essential physiological processes in health and disease, including cell differentiation, tissue homeostasis and angiogenesis (Maloney et al. 2022). Hyaluronan is synthesized by a membrane-embedded processive glycosyltransferase, hyaluronan synthase (HAS), which catalyses the synthesis and membrane translocation of hyaluronan from uridine diphosphate-activated precursors. Maloney et al. 2022 described five cryo-EM structures of a viral HAS homologue in different states during substrate binding and initiation of polymer synthesis. HAS selects its substrates, hydrolyses the first substrate to prime the synthesis reaction, opens a hyaluronan-conducting transmembrane channel, ensures alternating substrate polymerization and coordinates hyaluronan inside its transmembrane pore. A detailed model for the formation of an acidic extracellular heteropolysaccharide is proposed that provides insights into the biosynthesis of one of the most abundant and essential glycosaminoglycans in the human body (Maloney et al. 2022).
Example: HAS1 of Homo sapiens (Q92839) [Animals]
Substrates: hyaluronate
Protein: HAS1 (Q92839) - Hyaluronan synthase 1 - Homo sapiens (Human) - 6 TMS - Membrane / Multi-pass membrane protein
PMIDs: 8651928, 8798544, 15057824, 19369195

4.D.1.1.11  Uncharacterized protein, YaiP, of 398 aas with 1 N-terminal TMS and 3 C-terminal TMSs.
Example: YaiP of E. coli
Protein: yaiP (Q47536) - Uncharacterized glycosyltransferase YaiP - Escherichia coli (strain K12) - 3 TMS

4.D.1.1.12  Chitin synthase 3, Chs3, of 1165 aas and 7 TMSs in a 2 + 1 + 4 TMS arrangement. Chitin biosynthesis in yeast is accomplished by three chitin synthases (Chs) termed Chs1 (TC# 4.D.1.1.17), Chs2 (TC# 4.D.1.1.16) and Chs3, the last which accounts for most of the chitin deposited within the cell wall. While the overall structures of Chs1 and Chs2 are similar to those of other chitin synthases from fungi and arthropods, Chs3 lacks some of the C-terminal transmembrane helices raising questions regarding its structure and topology. Gohlke et al. 2017 determined aspects of the catalytic domain, the chitin-translocating channel and the interfacial helices in between. They identified an amphipathic, crescent-shaped alpha-helix attached to the inner side of the membrane that may control the channel entrance and a finger helix pushing the polymer into the channel. Chitin synthases form oligomeric complexes, which may be necessary for the formation of chitin nanofibrils. They detected oligomeric complexes at the bud neck, the lateral plasma membrane, and in membranes of Golgi vesicles (Gohlke et al. 2017). The combined action of two independent but redundant endocytic recycling mechanisms, together with distinct labels for vacuolar degradation, determines the final fate of the intracellular traffic of the Chs3 protein, allowing yeast cells to regulate morphogenesis, depending on environmental constraints (Arcones et al. 2016).
Example: Chs3 of Saccharomyces cerevisiae
Substrates: chitin
Protein: CHS3 (P29465) - Chitin synthase 3 - Saccharomyces cerevisiae (strain ATCC 204508 / S288c) (Baker's yeast) - 6 TMS - Cell membrane / Multi-pass membrane protein
Structures: 4WJW

4.D.1.1.13  Glycosyltransferase (Undecaprenyl-phosphate 4-deoxy-4-formamido-L-arabinose transferase) of 322 aas with 2-3 C-terminal TMSs, ArnC. Catalyzes the transfer of 4-deoxy-4-formamido-L-arabinose from UDP to undecaprenyl phosphate. The modified arabinose is attached to lipid A and is required for resistance to polymyxin and cationic antimicrobial peptides (Breazeale et al. 2002). This protein does not catalyze transport and is homologous to other enzymes in the GT2 family only in the N-terminal cytoplasmic glycosyl transferase domain.
Example: ArnC of E. coli
Protein: arnC (P77757) - Undecaprenyl-phosphate 4-deoxy-4-formamido-L-arabinose transferase - Escherichia coli (strain K12) - 2 TMS - Cell inner membrane / Multi-pass membrane protein

4.D.1.1.14  GtrB of 318 aas and 2 TMSs. The 3.0 Å resolution crystal structure of GtrB, a glucose-specific polyisoprenyl-glycosyltransferase (PI-GT) from Synechocystis, has been reported showing a tetramer in which each protomer contributes two helices to a membrane-spanning bundle (Ardiccioni et al. 2016). The active site is 15 Å from the membrane, raising the question of how water-soluble and membrane-embedded substrates are brought into apposition for catalysis. A conserved juxtamembrane domain harbours disease mutations, which compromised activity in GtrB in vitro and in human DPM1 tested in zebrafish. A role of this domain in shielding the polyisoprenyl-phosphate for transport to the active site has been proposed (Ardiccioni et al. 2016).
Example: GtrB of Synechocystis sp.
Protein: sll0501 (Q55487) - Uncharacterized glycosyltransferase sll0501 - Synechocystis sp. (strain ATCC 27184 / PCC 6803 / Kazusa) - 2 TMS - Cell membrane / Multi-pass membrane protein
Structures: 5eke, 5ekp

4.D.1.1.15  Poly-beta-1,6-N-acetyl-D-glucosamine (NAG) synthase with a 5 TMS + hydrophilic glycosyl transferase domain +4 or 5 more TMSs. Only the middle hydrophilic glycosyltransferase domain is homologous to other members of the family.
Example: Poly-β-1,6-NAG synthase of Candidatus Odinarchaeota archaeon
Protein: OLS17256 - OLS17256.1 Poly-beta-1,6-N-acetyl-D-glucosamine synthase - Candidatus Odinarchaeota archaeon LCB_4 - 9 TMS

4.D.1.1.16  Chitin synthase II, CHS2, of 963 aas and 7 TMSs in a 5 + 2 TMS arrangement. It is essential for septum formation and cell division and is required for maintaining normal cell morphology.
Example: CHS2 of Saccharomyces cerevisiae (Baker's yeast)
Substrates: UDP-N-acetyl-alpha-D-glucosamine, N-acetyl-beta-D-glucosamine
Protein: CHS2 (P14180) - Chitin synthase 2 - Saccharomyces cerevisiae (strain ATCC 204508 / S288c) (Baker's yeast) - 7 TMS - Membrane / Multi-pass membrane protein

4.D.1.1.17  Chitin synthase I, CHS1 of 1131 aas and 7 TMSs in a 5 + 2 TMS arrangement. It is necessary for septum formation and repair, especially under certain adverse conditions.
Example: CHS1 of Saccharomyces cerevisiae (Baker's yeast)
Substrates: UDP-N-acetyl-alpha-D-glucosamine
Protein: CHS1 (P08004) - Chitin synthase 1 - Saccharomyces cerevisiae (strain ATCC 204508 / S288c) (Baker's yeast) - 7 TMS - Cell membrane / Multi-pass membrane protein

4.D.1.1.18  Hyaluronan synthase 2, HAS2, of 552 aas and 7 or 8 TMSs with 2 or 3 TMSs at the N-terminus and 5 TMSs at the C-terminus. It is 50% identical to HAS1 (TC# 4.D.1.1.10). It catalyzes the addition of GlcNAc or GlcUA monosaccharides to the nascent hyaluronan polymer and is essential to hyaluronan synthesis, a major component of most extracellular matrices. It plays a structural role in tissues architectures and regulates cell adhesion, migration and differentiation. Autophagic degradation of HAS2 in endothelial cells provides a mechanism for the regulation of angiogenesis (Chen et al. 2020). This is one of three isoenzymes responsible for cellular hyaluronan synthesis, and it is responsible for the synthesis of high molecular mass hyaluronan. It is produced in increased amounts in the mole rat where it extends life span and decreases the incidence of cancer. "Abundant high-molecular-mass hyaluronic acid (HMM-HA) contributes to cancer resistance and possibly to the longevity of the longest-lived rodent-the naked mole-rat (Zhang et al. 2023).
Example: NAS2 of Homo sapiens
Substrates: UDP-N-acetyl-alpha-D-glucosamine
Protein: HAS2 (Q92819) - Hyaluronan synthase 2 - Homo sapiens (Human) - 8 TMS - Membrane / Multi-pass membrane protein

4.D.1.2.1  Putative glycosyl transferase of 543 aas and 5 TMSs in a 2 (N-terminal) + 3 (C-terminal) TMS arrangement
Example: GTr of Candidatus Saccharibacteria bacterium
Protein: V5RWM6 - Uncharacterized protein - Candidatus Saccharibacteria bacterium RAAC3_TM7_1 - 5 TMS

4.D.1.2.2  Putative glycosyl transferase of 585 aas and 5 TMSs in a 2 + 3 TMS arrangement
Example: Glycosyltransferase of Brevibacterium casei
Protein: K9AUN1 - Uncharacterized protein - Brevibacterium casei S18 - 6 TMS

4.D.1.2.3  Putative glycosyl transferase of 557 aas and 5 TMSs in a 2 + 3 TMS arrangement
Example: Conserved membrane protein of Candidatus Saccharibacteria
Protein: AKM80739 - AKM80739.1 conserved membrane protein of unknown function - Candidatus Saccharibacteria bacterium GW2011_GWC2_44_17 - 7 TMS

4.D.1.3.1  Glycosyl transferase_GTA with a C-terminal TRP domain of 411 aas.
Example: GTA of Parachlamydia acanthamoebae [Chlamydiae]
Substrates: glycosyl group
Protein: F8KXN0 - Uncharacterized protein - Parachlamydia acanthamoebae (strain UV7) - 2 TMS

4.D.1.3.2  UDP glucose-lipopolysaccharide glycosyl transferase of 252 aas.
Example: UDP glucose LPS glycosyl transferase of Haemophilus parasuis [Proteobacteria]
Substrates: glycosyl group
Protein: B8F5K7 - UDP-glucose--lipooligosaccharideglucosyltransferase involved in cell wall biogenesis - Haemophilus parasuis serovar 5 (strain SH0165)

4.D.1.3.3  Glycosyl transferase of 1,435 aas
Example: Glycosyl transferase of Geobacter lovleyi [Proteobacteria]
Substrates: glycosyl group
Protein: B3EBP1 - Glycosyl transferase family 2 - Geobacter lovleyi (strain ATCC BAA-1151 / DSM 17278 / SZ) - 1 TMS

4.D.1.3.4  Glycosyl transferase of 1435aas, RfbC. Functions with ABC exporter, TC#3.A.1.103.3
Example: RfbC of Myxococcus xanthus (Q50864) [Proteobacteria]
Substrates: glycosyl group
Protein: rfbC (Q50864) - O-antigen biosynthesis protein RfbC - Myxococcus xanthus

4.D.1.3.5  Uncharacterized protein of 252 aas and 0 TMSs. Annotated as a family 2 glycosyltransferase.
Example: UP of Candidatus Beckwithbacteria bacterium
Protein: AKM79484 - AKM79484.1 family 2 glycosyl transferase - Candidatus Beckwithbacteria bacterium GW2011_GWC1_49_16

4.D.1.4.1  UDP glucose:ceremide glucosyl transferase of 394 aas and 4 TMSs in a 1 + 3 TMS arrangment. May serve as a flippase (Ichikawa et al. 1996).
Example: Ceramide glucosyl transferase of Homo sapiens [Animals]
Substrates: D-glucosyl group
Protein: UGCG (Q16739) - Ceramide glucosyltransferase - Homo sapiens (Human) - 3 TMS - Golgi apparatus membrane / Multi-pass membrane protein

4.D.1.4.2  Ceramide glucosyl transferase, Cgt. of 479 aas
Example: Cgt of Ogataea parapolymorpha (Yeast) (Hansenula polymorpha) [Fungi]
Substrates: D-glucosyl group
Protein: W1QAH1 - Ceramide glucosyltransferase - Ogataea parapolymorpha (strain DL-1 / ATCC 26012 / NRRL Y-7560) (Yeast) - 3 TMS

4.D.1.4.3  Ceramide glucosyl transferase, Cgt, of 390 aas
Example: Cgt of Thermodesulfovibrio yellowstonii [Nitrospirae (Bacteria)]
Substrates: D-glucosyl group
Protein: B5YH84 - Ceramide glucosyltransferase, putative - Thermodesulfovibrio yellowstonii (strain ATCC 51303 / DSM 11347 / YP87) - 3 TMS

4.D.1.4.4  Hopinoid biosynthesis associated glycosyl transferase of 390 aas and ~5 TMSs (Schmerk et al. 2015).
Example: HpnI of Chthonomonas calidirosea [Armatimonadetes (Bacteria)]
Substrates: glycosyl group
Protein: s0EYI0 - Chthonomonas calidirosea